inosine 5'-phosphate degradation

Organisms with evidence: Homo sapiens, Escherichia coli str. K-12 substr. MG1655, Glycine max, Arabidopsis thaliana, Rattus norvegicus, Mus musculus
Source: MetaCyc

Identifier: PWY-5695
Synonyms: IMP degradation; urate biosynthesis
Pathway class: Purine Nucleotide Degradation
Part of: purine nucleotides degradation II (aerobic); ureide biosynthesis
Expected taxonomic range: Bacteria; Metazoa; Fabaceae

Reaction steps:
1. IMP + H2O + NAD+ <=> XMP + NADH + H+ (EC 1.1.1.205; IMP-DEHYDROG-RXN)
   enzyme: inosine-5'-monophosphate dehydrogenase [Homo sapiens], encoded by IMPDH1 (P20839); inhibited by mizoribine 5'-monophosphate (competitive)
   enzyme: inosine-5'-monophosphate dehydrogenase, gene not recorded
   enzyme: inosine 5'-monophosphate dehydrogenase [Escherichia coli], encoded by guaB (b2508); activated by K+, Cs+, ammonium, Rb+; inhibited by ATP, GMP (competitive), ribavirin-5'-monophosphate, ppGpp (competitive), 3-deaza-GMP, XMP (competitive); located in cytosol
   enzyme: IMP dehydrogenase, gene not recorded (protein IMP dehydrogenase monomer)
   enzyme: inosine-5'-monophosphate dehydrogenase [Homo sapiens], encoded by IMPDH2 (P12268)
   enzyme: inosine 5'-monophosphate dehydrogenase [Glycine max], encoded by IMPDH
2. XMP + H2O => xanthosine + phosphate (EC 3.1.3.5; XMPXAN-RXN)
   enzyme: XMP phosphohydrolase [Homo sapiens], encoded by NT5E (P21589)
   enzyme: XMP 5'-nucleotidase [Homo sapiens], encoded by NT5C2 (P49902)
3. xanthosine + phosphate <=> xanthine + α-D-ribose-1-phosphate (EC 2.4.2.1; XANTHOSINEPHOSPHORY-RXN)
   enzyme: xanthosine phosphorylase [Escherichia coli], encoded by xapA (b2407), ppnP (b0391); located in cytosol
   enzyme: xanthosine phosphorylase [Homo sapiens], encoded by PNP (P00491)
   enzyme: purine nucleoside phosphorylase, gene not recorded (protein purine nucloside phosphorylase)
4. xanthine + NAD+ + H2O <=> urate + NADH + H+ (EC 1.17.1.4; RXN0-901)
   enzyme: xanthine dehydrogenase [Arabidopsis thaliana], encoded by XDH1 (At4g34890); inhibited by potassium cyanide, allopurinol, p-hydroxymercuribenzoate
   enzyme: xanthine dehydrogenase [Homo sapiens], encoded by XDH (P47989), XDH
   enzyme: xanthine:NAD+ oxidoreductase, gene not recorded (protein xanthine dehydrogenase subunit); cofactors: Se0, FAD, MoO2-molybdopterin cofactor, Fe3+
   enzyme: xanthine dehydrogenase [Rattus norvegicus], encoded by Xdh (P22985); cofactors: a [2Fe-2S] iron-sulfur cluster, MoO2-molybdopterin cofactor, FAD
   enzyme: xanthine dehydrogenase, gene not recorded; cofactors: FMN, Mo2+
   enzyme: xanthine dehydrogenase [Mus musculus], encoded by Xdh (Q00519)
   enzyme: xanthine dehydrogenase, gene not recorded (protein xanthine dehydrogenase α subunit + xanthine dehydrogenase β subunit + xanthine dehydrogenase γ subunit); cofactors: Se0, FAD, an iron-sulfur cluster, MoO2-molybdopterin cofactor; inhibited by hydrogen cyanide
   enzyme: xanthine dehydrogenase, gene not recorded
   enzyme: xanthine:NAD+ oxidoreductase [Escherichia coli], encoded by xdhA (b2866) + xdhB (b2867) + xdhC (b2868); cofactors: cytidylyl molybdenum cofactor

Genes (15): IMPDH1, guaB, IMPDH2, IMPDH, NT5E, NT5C2, xapA, PNP, ppnP, XDH1, XDH, Xdh, xdhA, xdhB, xdhC
